# Abietate
KEGG compound C06087
Also called: Abietic acid; Abieta-7,13-dien-18-oate

Properties:
Formula: C20H30O2
Exact mass: 302.2246
Mol weight: 302.45

Reactions:
Abietal + H2O + NAD+ <=> Abietate + NADH + 2 H+ (R06357, EC 1.2.1.74)
Abietinol + 2 [Reduced NADPH---hemoprotein reductase] + 2 Oxygen <=> Abietate + 2 [Oxidized NADPH---hemoprotein reductase] + 3 H2O (R12122, EC 1.14.14.145)
Abietal + [Reduced NADPH---hemoprotein reductase] + Oxygen <=> Abietate + [Oxidized NADPH---hemoprotein reductase] + H2O (R12123, EC 1.14.14.145)

Pathways:
Diterpenoid biosynthesis (map00904)
Metabolic pathways (map01100)
Biosynthesis of secondary metabolites (map01110)

Classification:
Lipids > PR  Prenol lipids > PR01 Isoprenoids > PR0104 C20 isoprenoids (diterpenes) > PR010405 Abietane diterpenoids
Phytochemical compounds > Terpenoids > Diterpenoids (C20) > Abietanes
Secondary metabolites in pathway maps [br08011.html] > Biosynthetic pathways and modules of secondary metabolites

Cross-references:
CAS: 514-10-3
PubChem: 8353
ChEBI: 28987
LIPIDMAPS: LMPR0104050001
KNApSAcK: C00000871
PDB-CCD: A9H[PDBj]
J-GLOBAL: J10.135D
